Cadmium Chloride (part 18 of 32)
Mus musculus, Comparative Toxicogenomics Database, MeSH D019256

- [Cadmium Chloride results in increased abundance of Cadmium] which results in decreased expression of NOP58 mRNA (PMID 37236586)
- [Cadmium Chloride results in increased abundance of Cadmium] which results in increased expression of NOP9 mRNA (PMID 37325564)
- Curcumin inhibits the reaction [Cadmium Chloride results in decreased expression of NOS1 protein] (PMID 24662163)
- Cadmium Chloride inhibits the reaction [Lipopolysaccharides results in increased activity of NOS2 protein] (PMID 18838692)
- [Cadmium Chloride results in increased abundance of Cadmium] which results in increased expression of NOS2 mRNA (PMID 32917723)
- Telmisartan inhibits the reaction [Cadmium Chloride results in increased expression of NOS2 protein] (PMID 21620867)
- tetrahydrocurcumin inhibits the reaction [Cadmium Chloride results in increased expression of NOS2 protein] (PMID 25502771)
- tin protoporphyrin IX inhibits the reaction [Cadmium Chloride results in decreased expression of NOS2 protein] (PMID 15220209)
- [Cadmium Chloride results in increased abundance of Cadmium] which results in decreased expression of NOS3 mRNA (PMID 37236586)
- tetrahydrocurcumin inhibits the reaction [Cadmium Chloride results in decreased expression of NOS3 protein] (PMID 25502771)
- [Cadmium Chloride results in increased abundance of Cadmium] which results in increased expression of NOTCH1 mRNA (PMID 37236586)
- [Cadmium Chloride results in increased abundance of Cadmium] which results in increased expression of NOTCH2 mRNA (PMID 37236586)
- [Cadmium Chloride results in increased abundance of Cadmium] which results in decreased expression of NOTCH3 mRNA (PMID 37325564)
- [Cadmium Chloride results in increased abundance of Cadmium] which results in increased expression of NOTCH3 mRNA (PMID 37236586)
- [Cadmium Chloride results in increased abundance of Cadmium] which results in decreased expression of NOTUM mRNA (PMID 37236586)
- [Cadmium Chloride results in increased abundance of Cadmium] which results in increased expression of NOX4 mRNA (PMID 37236586)
- [Cadmium Chloride results in increased abundance of Cadmium] which results in decreased expression of NPAT mRNA (PMID 37236586)
- [Cadmium Chloride results in increased abundance of Cadmium] which results in increased expression of NPC2 mRNA (PMID 37236586)
- [Cadmium Chloride results in increased abundance of Cadmium] which results in increased expression of NPCD mRNA (PMID 28111341)
- [Cadmium Chloride results in increased abundance of Cadmium] which results in increased expression of NPEPL1 mRNA (PMID 37236586)
- [Cadmium Chloride results in increased abundance of Cadmium] which results in increased expression of NPHP3 mRNA (PMID 37236586)
- [Cadmium Chloride results in increased abundance of Cadmium] which affects the expression of NPLOC4 mRNA (PMID 28111341)
- [Cadmium Chloride results in increased abundance of Cadmium] which results in increased expression of NPM1 mRNA (PMID 28111341)
- [Cadmium Chloride results in increased abundance of Cadmium] which results in decreased expression of NPM3 mRNA (PMID 37236586)
- [Cadmium Chloride results in increased abundance of Cadmium] which results in decreased expression of NPNT mRNA (PMID 37236586)
- [[Cadmium Chloride results in increased abundance of Cadmium] which co-treated with Dietary Fats] results in increased expression of NPPA protein (PMID 30912652)
- [Cadmium Chloride results in increased abundance of Cadmium] which results in increased expression of NPRL2 mRNA (PMID 37236586)
- [Cadmium Chloride results in increased abundance of Cadmium] which results in decreased expression of NPRL3 mRNA (PMID 28111341)
- [Tetradecanoylphorbol Acetate co-treated with [Cadmium Chloride results in increased abundance of Cadmium]] affects the expression of NPY1R mRNA (PMID 31904401)
- [Cadmium Chloride results in increased abundance of Cadmium] which results in decreased expression of NPY4R mRNA (PMID 28111341)
- Acetylcysteine inhibits the reaction [Cadmium Chloride promotes the reaction [Tetrachlorodibenzodioxin results in increased activity of NQO1 protein]] (PMID 16274885)
- Acetylcysteine inhibits the reaction [Cadmium Chloride results in increased activity of NQO1 protein] (PMID 16274885)
- Acetylcysteine inhibits the reaction [Cadmium Chloride results in increased expression of NQO1 mRNA] (PMID 16274885)
- Buthionine Sulfoximine promotes the reaction [Cadmium Chloride promotes the reaction [Tetrachlorodibenzodioxin results in increased expression of NQO1 mRNA]] (PMID 16274885)
- Buthionine Sulfoximine promotes the reaction [Cadmium Chloride results in increased activity of NQO1 protein] (PMID 16274885)
- Buthionine Sulfoximine promotes the reaction [Cadmium Chloride results in increased expression of NQO1 mRNA] (PMID 16274885)
- Cadmium Chloride promotes the reaction [Tetrachlorodibenzodioxin results in increased activity of NQO1 protein] (PMID 16274885)
- Cadmium Chloride promotes the reaction [Tetrachlorodibenzodioxin results in increased expression of NQO1 mRNA] (PMID 16274885)
- [Cadmium Chloride results in increased abundance of Cadmium] which results in increased expression of NQO1 mRNA (PMID 33398418)
- [Cadmium Chloride results in increased abundance of Cadmium] which results in increased expression of NR0B2 mRNA (PMID 37236586)
- [Cadmium Chloride results in increased abundance of Cadmium] which results in increased expression of NR1D1 mRNA (PMID 37236586)
- [Cadmium Chloride results in increased abundance of Cadmium] which results in increased expression of NR1D2 mRNA (PMID 37236586)
- [Cadmium Chloride results in increased abundance of Cadmium] which results in increased expression of NR1H3 mRNA (PMID 37236586)
- [Cadmium Chloride results in increased abundance of Cadmium] which results in decreased expression of NR1H4 mRNA (PMID 37236586)
- [Cadmium Chloride results in increased abundance of Cadmium] which results in decreased expression of NR1H5 mRNA (PMID 37236586)
- [Cadmium Chloride results in increased abundance of Cadmium] which results in increased expression of NR1I2 mRNA (PMID 37236586)
- [Cadmium Chloride results in increased abundance of Cadmium] which affects the expression of NR2C2AP mRNA (PMID 28111341)
- [Cadmium Chloride results in increased abundance of Cadmium] which results in decreased expression of NR2C2AP mRNA (PMID 37236586)
- [Cadmium Chloride results in increased abundance of Cadmium] which results in increased expression of NR2F6 mRNA (PMID 37236586)
- [Cadmium Chloride results in increased abundance of Cadmium] which affects the expression of NR3C2 mRNA (PMID 37236586)
- [Cadmium Chloride results in increased abundance of Cadmium] which results in increased expression of NR3C2 mRNA (PMID 37236586)
- Cadmium Chloride inhibits the reaction [NR5A1 protein binds to STAR promoter] (PMID 25786521)
- [Cadmium Chloride results in increased abundance of Cadmium] which results in decreased expression of NRBP1 mRNA (PMID 37236586)
- [Cadmium Chloride results in increased abundance of Cadmium] which affects the expression of NRG4 mRNA (PMID 37236586)
- [Cadmium Chloride results in increased abundance of Cadmium] which results in decreased expression of NRIP1 mRNA (PMID 37236586)
- [Cadmium Chloride results in increased abundance of Cadmium] which results in decreased expression of NRP1 mRNA (PMID 37236586)
- [Cadmium Chloride results in increased abundance of Cadmium] which affects the expression of NRP2 mRNA (PMID 36114956)
- [Cadmium Chloride results in increased abundance of Cadmium] which results in decreased expression of NRP2 mRNA (PMID 37236586, 37325564)
- [Cadmium Chloride results in increased abundance of Cadmium] which results in increased expression of NRTN mRNA (PMID 37236586)
- [Cadmium Chloride results in increased abundance of Cadmium] which results in increased expression of NRXN2 mRNA (PMID 37236586)
- [Cadmium Chloride results in increased abundance of Cadmium] which results in increased expression of NRXN3 mRNA (PMID 37236586)
- [Cadmium Chloride results in increased abundance of Cadmium] which results in increased expression of NSA2 mRNA (PMID 37325564)
- [Cadmium Chloride results in increased abundance of Cadmium] which results in decreased expression of NSD2 mRNA (PMID 28111341, 37236586)
- [Cadmium Chloride results in increased abundance of Cadmium] which results in decreased expression of NSD3 mRNA (PMID 37236586)
- [Cadmium Chloride results in increased abundance of Cadmium] which results in increased expression of NSDHL mRNA (PMID 37236586)
- [Cadmium Chloride results in increased abundance of Cadmium] which results in decreased expression of NSFL1C mRNA (PMID 37236586)
- [Cadmium Chloride results in increased abundance of Cadmium] which results in decreased expression of NSMCE2 mRNA (PMID 37236586)
- [Cadmium Chloride results in increased abundance of Cadmium] which affects the expression of NSMF mRNA (PMID 37236586)
- [Cadmium Chloride results in increased abundance of Cadmium] which results in decreased expression of NSUN2 mRNA (PMID 37236586)
- [Cadmium Chloride results in increased abundance of Cadmium] which results in decreased expression of NSUN5 mRNA (PMID 37236586)
- [Cadmium Chloride results in increased abundance of Cadmium] which results in increased expression of NT5C1B mRNA (PMID 28111341)
- [Cadmium Chloride results in increased abundance of Cadmium] which results in decreased expression of NT5C2 mRNA (PMID 37236586)
- [Cadmium Chloride results in increased abundance of Cadmium] which results in decreased expression of NT5DC3 mRNA (PMID 37236586)
- [Cadmium Chloride results in increased abundance of Cadmium] which results in decreased expression of NT5E mRNA (PMID 37236586)
- [Cadmium Chloride results in increased abundance of Cadmium] which results in decreased expression of NT5M mRNA (PMID 37236586)
- [Cadmium Chloride results in increased abundance of Cadmium] which results in increased expression of NTAQ1 mRNA (PMID 37236586)
- [Cadmium Chloride results in increased abundance of Cadmium] which results in decreased expression of NTF3 mRNA (PMID 37236586)
- [Cadmium Chloride results in increased abundance of Cadmium] which results in decreased expression of NTF5 mRNA (PMID 37325564)
- [Tetradecanoylphorbol Acetate co-treated with [Cadmium Chloride results in increased abundance of Cadmium]] affects the expression of NTRK2 mRNA (PMID 31904401)
- [Cadmium Chloride results in increased abundance of Cadmium] which results in decreased expression of NTSR1 mRNA (PMID 37325564)
- [Cadmium Chloride results in increased abundance of Cadmium] which results in decreased expression of NUAK1 mRNA (PMID 37236586)
- [Cadmium Chloride results in increased abundance of Cadmium] which results in increased expression of NUAK2 mRNA (PMID 37236586)
- [Cadmium Chloride results in increased abundance of Cadmium] which results in decreased expression of NUBP2 mRNA (PMID 37236586)
- [Cadmium Chloride results in increased abundance of Cadmium] which results in decreased expression of NUCB2 mRNA (PMID 37236586)
- [Cadmium Chloride results in increased abundance of Cadmium] which results in decreased expression of NUCKS1 mRNA (PMID 37236586)
- [Cadmium Chloride results in increased abundance of Cadmium] which results in decreased expression of NUDC mRNA (PMID 37236586)
- [Cadmium Chloride results in increased abundance of Cadmium] which results in decreased expression of NUDCD1 mRNA (PMID 28111341)
- [Cadmium Chloride results in increased abundance of Cadmium] which results in increased expression of NUDT1 mRNA (PMID 37236586)
- [Cadmium Chloride results in increased abundance of Cadmium] which results in increased expression of NUDT13 mRNA (PMID 37236586)
- [Cadmium Chloride results in increased abundance of Cadmium] which results in decreased expression of NUDT19 mRNA (PMID 37236586)
- [Cadmium Chloride results in increased abundance of Cadmium] which results in decreased expression of NUDT4 mRNA (PMID 37236586)
- [Cadmium Chloride results in increased abundance of Cadmium] which results in increased expression of NUDT4 mRNA (PMID 37325564)
- [Cadmium Chloride results in increased abundance of Cadmium] which affects the expression of NUDT6 mRNA (PMID 28111341)
- [Cadmium Chloride results in increased abundance of Cadmium] which results in decreased expression of NUDT7 mRNA (PMID 37236586)
- [Cadmium Chloride results in increased abundance of Cadmium] which results in decreased expression of NUMA1 mRNA (PMID 37325564)
- [Cadmium Chloride results in increased abundance of Cadmium] which results in increased expression of NUP160 mRNA (PMID 28111341)
- [Cadmium Chloride results in increased abundance of Cadmium] which results in increased expression of NUP205 mRNA (PMID 37236586)
- [Cadmium Chloride results in increased abundance of Cadmium] which results in increased expression of NUP210 mRNA (PMID 37236586)
- [Cadmium Chloride results in increased abundance of Cadmium] which results in decreased expression of NUP214 mRNA (PMID 37236586)
- [Cadmium Chloride results in increased abundance of Cadmium] which results in decreased expression of NUP37 mRNA (PMID 37236586)
- [Cadmium Chloride results in increased abundance of Cadmium] which results in decreased expression of NUP50 mRNA (PMID 37236586)
- [Cadmium Chloride results in increased abundance of Cadmium] which results in increased expression of NUP58 mRNA (PMID 37236586)
- [Cadmium Chloride results in increased abundance of Cadmium] which results in decreased expression of NUP98 mRNA (PMID 37236586)
- [Cadmium Chloride results in increased abundance of Cadmium] which results in decreased expression of NUPR2 mRNA (PMID 37236586)
- [Cadmium Chloride results in increased abundance of Cadmium] which affects the expression of NUS1 mRNA (PMID 37236586)
- [Cadmium Chloride results in increased abundance of Cadmium] which results in decreased expression of NUSAP1 mRNA (PMID 28111341)
- [Cadmium Chloride results in increased abundance of Cadmium] which results in decreased expression of NXF1 mRNA (PMID 37236586, 37325564)
- [Cadmium Chloride results in increased abundance of Cadmium] which results in decreased expression of NXN mRNA (PMID 37325564)
- [Cadmium Chloride results in increased abundance of Cadmium] which results in increased expression of NXPE2 mRNA (PMID 37236586)
- [Cadmium Chloride results in increased abundance of Cadmium] which results in decreased expression of NXPE4 mRNA (PMID 37236586)
- [Tetradecanoylphorbol Acetate co-treated with [Cadmium Chloride results in increased abundance of Cadmium]] affects the expression of OAS1A mRNA (PMID 31904401)
- [Cadmium Chloride results in increased abundance of Cadmium] which results in decreased expression of OAS1B mRNA (PMID 37325564)
- [Cadmium Chloride results in increased abundance of Cadmium] which results in increased expression of OAS1B mRNA (PMID 37236586)
- [Tetradecanoylphorbol Acetate co-treated with [Cadmium Chloride results in increased abundance of Cadmium]] affects the expression of OAS1F mRNA (PMID 31904401)
- [Cadmium Chloride results in increased abundance of Cadmium] which results in decreased expression of OAS1G mRNA (PMID 37325564)
- [Cadmium Chloride results in increased abundance of Cadmium] which results in decreased expression of OAS2 mRNA (PMID 37236586)
- [Tetradecanoylphorbol Acetate co-treated with [Cadmium Chloride results in increased abundance of Cadmium]] affects the expression of OAS2 mRNA (PMID 31904401)
- [Tetradecanoylphorbol Acetate co-treated with [Cadmium Chloride results in increased abundance of Cadmium]] affects the expression of OASL2 mRNA (PMID 31904401)
- [Cadmium Chloride results in increased abundance of Cadmium] which results in decreased expression of OBSL1 mRNA (PMID 37325564)
- [Cadmium Chloride results in increased abundance of Cadmium] which results in decreased expression of OCEL1 mRNA (PMID 37236586)
- [Cadmium Chloride results in increased abundance of Cadmium] which results in increased expression of OCIAD2 mRNA (PMID 37236586)
- [Cadmium Chloride results in increased abundance of Cadmium] which affects the expression of OCLN protein (PMID 28119612)
- [Cadmium Chloride results in increased abundance of Cadmium] which results in increased expression of OCLN mRNA (PMID 37325564)
- neoisoliquiritin inhibits the reaction [Cadmium Chloride results in decreased expression of OCLN protein] (PMID 38401882)
- Polydeoxyribonucleotides affects the reaction [[Cadmium Chloride results in increased abundance of Cadmium] which affects the expression of OCLN protein] (PMID 28119612)
- [Methylnitronitrosoguanidine co-treated with Cadmium Chloride] results in increased expression of ODC1 mRNA (PMID 19840844)
- [Cadmium Chloride results in increased abundance of Cadmium] which results in decreased expression of OGA mRNA (PMID 37236586)
- [Cadmium Chloride results in increased abundance of Cadmium] which results in increased oxidation of OGDH protein (PMID 30529385)
- [Cadmium Chloride results in increased abundance of Cadmium] which results in decreased expression of OGFOD2 mRNA (PMID 37236586, 37325564)
- [Cadmium Chloride results in increased abundance of Cadmium] which results in decreased expression of OGFR mRNA (PMID 37236586)
- [Cadmium Chloride results in increased abundance of Cadmium] which results in decreased expression of OGFRL1 mRNA (PMID 37236586)
- [Cadmium Chloride results in increased abundance of Cadmium] which results in decreased expression of OGG1 mRNA (PMID 37236586)
- [Cadmium Chloride results in increased abundance of Cadmium] which results in increased expression of OGT mRNA (PMID 37236586)
- [Cadmium Chloride results in increased abundance of Cadmium] which results in decreased expression of OIP5OS1 mRNA (PMID 37236586)
- [Cadmium Chloride results in increased abundance of Cadmium] which results in decreased expression of OLA1 mRNA (PMID 37236586)
- [Cadmium Chloride results in increased abundance of Cadmium] which results in increased expression of OLFM1 mRNA (PMID 37236586)
- [Cadmium Chloride results in increased abundance of Cadmium] which results in increased expression of OLFM3 mRNA (PMID 37236586)
- [Cadmium Chloride results in increased abundance of Cadmium] which results in increased expression of OLFML1 mRNA (PMID 37236586)
- [Tetradecanoylphorbol Acetate co-treated with [Cadmium Chloride results in increased abundance of Cadmium]] affects the expression of OLFML2A mRNA (PMID 31904401)
- [Cadmium Chloride results in increased abundance of Cadmium] which results in decreased expression of OLFML2B mRNA (PMID 37325564)
- [Cadmium Chloride results in increased abundance of Cadmium] which results in decreased expression of OMD mRNA (PMID 37236586)
- [Cadmium Chloride results in increased abundance of Cadmium] which results in increased expression of OMD mRNA (PMID 28111341)
- [Cadmium Chloride results in increased abundance of Cadmium] which results in decreased expression of OPA3 mRNA (PMID 28111341)
- [Cadmium Chloride results in increased abundance of Cadmium] which results in decreased expression of OPHN1 mRNA (PMID 37236586)
- [Cadmium Chloride results in increased abundance of Cadmium] which results in increased expression of OPLAH mRNA (PMID 37236586)
- [Cadmium Chloride results in increased abundance of Cadmium] which results in decreased expression of OPTC mRNA (PMID 28111341)
- [Cadmium Chloride results in increased abundance of Cadmium] which results in increased expression of OPTN mRNA (PMID 37236586)
- [Cadmium Chloride results in increased abundance of Cadmium] which results in increased expression of OR14J7 mRNA (PMID 28111341)
- [Tetradecanoylphorbol Acetate co-treated with [Cadmium Chloride results in increased abundance of Cadmium]] affects the expression of OR4D1 mRNA (PMID 31904401)
- [Cadmium Chloride results in increased abundance of Cadmium] which results in increased expression of OR5M3B mRNA (PMID 37236586)
- [Cadmium Chloride results in increased abundance of Cadmium] which results in decreased expression of ORC2 mRNA (PMID 37236586)
- [Cadmium Chloride results in increased abundance of Cadmium] which results in decreased expression of ORC5 mRNA (PMID 37236586)
- [Cadmium Chloride results in increased abundance of Cadmium] which results in increased expression of ORC5 mRNA (PMID 37325564)
- [Cadmium Chloride results in increased abundance of Cadmium] which results in decreased expression of ORC6 mRNA (PMID 28111341)
- [Cadmium Chloride results in increased abundance of Cadmium] which results in decreased expression of ORM1 mRNA (PMID 37236586)
- [Cadmium Chloride results in increased abundance of Cadmium] which results in increased expression of ORMDL1 mRNA (PMID 37236586)
- [Cadmium Chloride results in increased abundance of Cadmium] which results in decreased expression of ORMDL3 mRNA (PMID 37236586)
- [Cadmium Chloride results in increased abundance of Cadmium] which results in decreased expression of OS9 mRNA (PMID 37236586)
- [Cadmium Chloride results in increased abundance of Cadmium] which results in decreased expression of OSBP mRNA (PMID 37236586)
- [Cadmium Chloride results in increased abundance of Cadmium] which results in increased expression of OSBP2 mRNA (PMID 28111341)
- [Cadmium Chloride results in increased abundance of Cadmium] which results in increased expression of OSBPL5 mRNA (PMID 37236586)
- [Cadmium Chloride results in increased abundance of Cadmium] which results in decreased expression of OSBPL8 mRNA (PMID 28111341)
- [Cadmium Chloride results in increased abundance of Cadmium] which results in decreased expression of OSER1 mRNA (PMID 37236586)
- [Cadmium Chloride results in increased abundance of Cadmium] which results in increased expression of OSGEP mRNA (PMID 37236586)
- [Cadmium Chloride results in increased abundance of Cadmium] which results in increased expression of OSGIN1 mRNA (PMID 31614173, 37236586)
- [Cadmium Chloride results in increased abundance of Cadmium] which results in increased expression of OST4 mRNA (PMID 37236586)
- [Cadmium Chloride results in increased abundance of Cadmium] which results in increased expression of OSTF1 mRNA (PMID 37236586)
- [Cadmium Chloride results in increased abundance of Cadmium] which affects the expression of OTUD1 mRNA (PMID 37236586)
- [Cadmium Chloride results in increased abundance of Cadmium] which results in decreased expression of OTUD4 mRNA (PMID 37236586)
- [Cadmium Chloride results in increased abundance of Cadmium] which results in decreased expression of OTUD5 mRNA (PMID 37325564)
- [Cadmium Chloride results in increased abundance of Cadmium] which results in decreased expression of OTUD7B mRNA (PMID 28111341)
- [Cadmium Chloride results in increased abundance of Cadmium] which results in decreased expression of OVGP1 mRNA (PMID 37236586)
- [Cadmium Chloride results in increased abundance of Cadmium] which results in decreased expression of OVOL2 mRNA (PMID 37325564)
- [Cadmium Chloride results in increased abundance of Cadmium] which results in increased expression of OXNAD1 mRNA (PMID 37236586)
- [Cadmium Chloride results in increased abundance of Cadmium] which results in decreased expression of P2RX1 mRNA (PMID 37325564)
- [Cadmium Chloride results in increased abundance of Cadmium] which results in increased expression of P2RX7 mRNA (PMID 31614173)
- [Cadmium Chloride results in increased abundance of Cadmium] which results in decreased expression of P2RY10 mRNA (PMID 37236586)
- [Cadmium Chloride results in increased abundance of Cadmium] which results in decreased expression of P3H2 mRNA (PMID 37325564)
- [Methylnitronitrosoguanidine co-treated with Cadmium Chloride] results in increased expression of PA2G4 mRNA (PMID 19840844)
- [Cadmium Chloride results in increased abundance of Cadmium] which results in increased expression of PABIR2 mRNA (PMID 37236586)
- [Cadmium Chloride results in increased abundance of Cadmium] which results in decreased expression of PABPC4 mRNA (PMID 28111341, 37236586)
- [Cadmium Chloride results in increased abundance of Cadmium] which affects the expression of PACS2 mRNA (PMID 28111341)
- [Cadmium Chloride results in increased abundance of Cadmium] which results in decreased expression of PACSIN1 mRNA (PMID 28111341)
- [Cadmium Chloride results in increased abundance of Cadmium] which results in increased expression of PACSIN1 mRNA (PMID 37325564)
- [Cadmium Chloride results in increased abundance of Cadmium] which results in increased expression of PACSIN2 mRNA (PMID 37236586)
- [Cadmium Chloride results in increased abundance of Cadmium] which results in increased expression of PACSIN3 mRNA (PMID 37236586)
- [Cadmium Chloride results in increased abundance of Cadmium] which results in decreased expression of PAFAH1B2 mRNA (PMID 37236586)
- [Cadmium Chloride results in increased abundance of Cadmium] which results in increased expression of PAFAH1B3 mRNA (PMID 37236586)
- [Cadmium Chloride results in increased abundance of Cadmium] which results in decreased expression of PAICS mRNA (PMID 37236586)
- [Cadmium Chloride results in increased abundance of Cadmium] which results in decreased expression of PAIP1 mRNA (PMID 37236586)
- [Cadmium Chloride results in increased abundance of Cadmium] which results in increased expression of PAIP2 mRNA (PMID 37236586)
- [Cadmium Chloride results in increased abundance of Cadmium] which results in decreased expression of PAK1IP1 mRNA (PMID 37236586)
- [Cadmium Chloride results in increased abundance of Cadmium] which results in increased expression of PAKAP mRNA (PMID 37236586)
- [Cadmium Chloride results in increased abundance of Cadmium] which results in decreased expression of PALB2 mRNA (PMID 37236586)
- [Cadmium Chloride results in increased abundance of Cadmium] which affects the expression of PALLD mRNA (PMID 37236586)
- [Cadmium Chloride results in increased abundance of Cadmium] which results in increased expression of PAN2 mRNA (PMID 37236586)
- [Cadmium Chloride results in increased abundance of Cadmium] which results in decreased expression of PAN3 mRNA (PMID 37236586)
- [Cadmium Chloride results in increased abundance of Cadmium] which results in increased expression of PANK2 mRNA (PMID 37236586)
- [Cadmium Chloride results in increased abundance of Cadmium] which results in increased expression of PAOX mRNA (PMID 37236586)
- [Cadmium Chloride results in increased abundance of Cadmium] which results in increased expression of PAPD4 mRNA (PMID 37325564)
- [Cadmium Chloride results in increased abundance of Cadmium] which results in decreased expression of PAPPA2 mRNA (PMID 37236586)
- [Tetradecanoylphorbol Acetate co-treated with [Cadmium Chloride results in increased abundance of Cadmium]] affects the expression of PAPSS2 mRNA (PMID 31904401)
- [Cadmium Chloride results in increased abundance of Cadmium] which results in increased expression of PAQR7 mRNA (PMID 37236586)
- [Cadmium Chloride results in increased abundance of Cadmium] which results in decreased expression of PAQR9 mRNA (PMID 37236586)
- [Cadmium Chloride results in increased abundance of Cadmium] which results in increased expression of PAQR9 mRNA (PMID 28111341)
- [Cadmium Chloride results in increased abundance of Cadmium] which results in increased expression of PARD3B mRNA (PMID 37236586)
- [Cadmium Chloride results in increased abundance of Cadmium] which results in increased expression of PARK7 mRNA (PMID 37236586)
- 1,2-bis(2-aminophenoxy)ethane N,N,N',N'-tetraacetic acid acetoxymethyl ester inhibits the reaction [Cadmium Chloride results in increased cleavage of PARP1 protein] (PMID 18850067)
- Acetylcysteine inhibits the reaction [[Cadmium Chloride results in increased abundance of Cadmium] which results in increased cleavage of PARP1 protein] (PMID 30796935)
- Acetylcysteine inhibits the reaction [Cadmium Chloride results in increased cleavage of PARP1 protein] (PMID 31676320)
- arjunolic acid inhibits the reaction [Cadmium Chloride results in increased cleavage of PARP1 protein] (PMID 21420465)
- [Cadmium Chloride results in increased abundance of Cadmium] which results in increased cleavage of PARP1 protein (PMID 30796935, 37261864)
- [Cadmium Chloride results in increased abundance of Cadmium] which results in increased expression of PARP1 protein (PMID 35870590)
- U 0126 inhibits the reaction [Cadmium Chloride results in increased cleavage of PARP1 protein] (PMID 31676320)
- [Cadmium Chloride results in increased abundance of Cadmium] which results in increased expression of PARP14 mRNA (PMID 37236586)
- [Cadmium Chloride results in increased abundance of Cadmium] which results in decreased expression of PARP16 mRNA (PMID 37236586)
- [Cadmium Chloride results in increased abundance of Cadmium] which results in increased expression of PARP3 mRNA (PMID 37236586)
- [Cadmium Chloride results in increased abundance of Cadmium] which results in decreased expression of PARP6 mRNA (PMID 37236586)
- [Cadmium Chloride results in increased abundance of Cadmium] which results in increased expression of PASK mRNA (PMID 37236586)
- [Cadmium Chloride results in increased abundance of Cadmium] which results in increased expression of PATJ mRNA (PMID 37236586)
- [Cadmium Chloride results in increased abundance of Cadmium] which results in decreased expression of PATL1 mRNA (PMID 37236586)
